pathway: Tropane, piperidine and pyridine alkaloid biosynthesis

ModelSEED model template for Gram-positive bacteria, version 7. Each reaction is followed by the functional roles that bring it into a model.

2 Putrescine <=> NH3 + Homospermidine (rxn00015; conditional)
  requires: homospermidine synthase (EC 2.5.1.44)
H2O + NAD + L-Lysine <=> NADH + NH3 + H+ + Allysine (rxn00309; conditional)
2-Aminoadipate 6-semialdehyde => H2O + H+ + delta1-Piperideine-6-L-carboxylate (rxn01664; conditional)
S-Adenosyl-L-methionine + Putrescine <=> S-Adenosyl-homocysteine + H+ + N-Methylputrescine (rxn00854; conditional)
O2 + N-Methylputrescine => NH3 + H2O2 + 1-Methylpyrrolinium (rxn02828; conditional)
H2O + Atropine <=> H+ + Tropine + Tropate (rxn02542; conditional)
NADP + Tropine <=> NADPH + H+ + Tropinone (rxn02033; conditional)
NADPH + H+ + Tropinone <=> NADP + Pseudotropine (rxn04565; conditional)
Acetyl-CoA + Pseudotropine => CoA + Acetylpseudotropine (rxn14287; conditional)
Piperidine + (E,E)-Piperoyl-CoA => CoA + H+ + Piperine (rxn02805; conditional)
13-Hydroxylupinine + Tiglyl-CoA => CoA + (+)-13alpha-Tigloyloxylupanine (rxn02935; conditional)
H2O + Cocaine <=> H+ + Benzoate + Methyl ecgonine (rxn04559; conditional)
H2O + Methyl ecgonine <=> H+ + Methanol + Ecgonine (rxn04560; gapfilling)
Ecgonine <=> Pseudoecgonine (rxn04561; conditional)
H2O + O2 + Cadaverine => NH3 + H2O2 + 5-Aminopentanal (rxn04571; conditional)
5-Aminopentanal <=> H2O + Piperideine (rxn04572; gapfilling)
CO2 + Anabasine <=> Niacin + Piperideine (rxn03477; gapfilling)
NADPH + O2 + H+ + Senecionine => H2O + NADP + Senecionine N-oxide (rxn05101; conditional)
PLCT + (E)-Cinnamoyl-CoA <=> (E)-Cinnamate + (R)-Phenyllactyl-CoA (rxn07603; conditional)
H2O + (E)-Cinnamate <=> Tropate (rxn04575; gapfilling)
Littorine <=> Daturine (rxn12081; gapfilling)
O2 + 2-Oxoglutarate + Daturine => CO2 + Succinate + (6S)-Hydroxyhyoscyamine (rxn02702; conditional)
O2 + 2-Oxoglutarate + (6S)-Hydroxyhyoscyamine => H2O + CO2 + Succinate + Scopolamine (rxn02654; conditional)
H2O + Acetoacetyl-CoA + Piperideine => CoA + CO2 + H+ + Pelletierine (rxn03478; gapfilling)
Piperideine + Pelletierine <=> H+ + Anapheline (rxn03479; gapfilling)
Acetyl-CoA + Tropine => CoA + Acetyltropine (rxn14332; conditional)